The Lactate Permease (LctP) Family (TC 2.A.14)

Transporter Classification Database family. Class 2: Electrochemical Potential-driven Transporters; subclass 2.A: Porters (uniporters, symporters, antiporters). Superfamily: IT Superfamily. 6 transport systems.

2.A.14.1.1  Lactate permease, LctP or LidP (substrates: L-lactate, D-lactate and glycolate) (Núñez et al. 2002).
  Example: LctP (LldP) of E. coli [Bacteria]
  Substrates: glycolate, lactate
  Protein: lldP (P33231) - L-lactate permease - Escherichia coli (strain K12) - 18 TMS - Cell inner membrane / Multi-pass membrane protein
  PMIDs: 8407843, 8041620, 9278503, 16738553, 11283302, 11785976, 15919996
  Pfam: PF02652

2.A.14.1.2  Glycolate permease, GlcA or YghK (substrates: L-lactate, D-lactate and glycolate). Encoded in an operon with malate synthase and glycolate oxidase (Moraes and Reithmeier 2012).
  Example: GlcA or YghK of E. coli [Bacteria]
  Substrates: glycolate, lactate
  Protein: glcA (Q46839) - Glycolate permease GlcA - Escherichia coli (strain K12) - 18 TMS - Cell inner membrane / Multi-pass membrane protein
  PMIDs: 9278503, 16738553, 11283302, 11785976, 15919996
  Pfam: PF02652

2.A.14.1.3  L-lactate permease
  Example: LutP of Bacillus subtilis [Bacilli]
  Substrates: (S)-lactate
  Protein: lutP (P71067) - L-lactate permease - Bacillus subtilis (strain 168) - 16 TMS - Cell membrane / Multi-pass membrane protein
  PMIDs: 9384377, 8969506, 19201793
  Pfam: PF02652

2.A.14.1.4  Putative transporter
  Example: Putative transporter of Methanopyrus kandleri (gi 20095088) [Archaea]
  Protein: Q8TUV1 - L-lactate permease - Methanopyrus kandleri - 13 TMS - Membrane / Multi-pass membrane protein
  PMIDs: 11930014
  Pfam: PF02652

2.A.14.2.1  Unknown permease
  Example: LctP homologue of Sulfolobus solfataricus [Archaea]
  Protein: HI_1218 (Q57251) - Putative L-lactate permease - Haemophilus influenzae (strain ATCC 51907 / DSM 11121 / KW20 / Rd) - 15 TMS - Cell inner membrane / Multi-pass membrane protein
  PMIDs: 7542800
  Pfam: PF02652

2.A.14.2.2  Lactate porter, LldP, of 569 aas and 15 or 16 TMSs in a 3 + 3 + 3 + 3 + 3 or 4 TMS arrangement (Dörries et al. 2016).
  Example: LldT of Desulfococcus multivorans
  Substrates: lactate
  Protein: AOY58527 - AOY58527.1 LldP: L-lactate permease - Desulfococcus multivorans - 16 TMS